Chang2008_Serotonine_ERK_activation (BioModels MODEL0975191032)

Publication: PMID 18762202

This is the model of Erk1/2 activation by serotonin 5-HT1A and 5-HT2A receptor subtypes as described in:
Towards a quantitative representation of the cell signaling mechanisms of hallucinogens: Measurement and mathematical modeling of 5-HT1A and 5-HT2A receptor-mediated ERK1/2 activation
by Chiung-wen Chang, Ethan Poteet, John A. Schetz, Zeynep H. Gümüş and Harel Weinstein , Neuropharmacology 2008, pumedID: 18762202

Compartments: cell (size 1)

Species
- TCB: initial 0.01
- cpxERK_PP_MKP_PP: initial 0.010263
- cpxERKP_MKP_PP: initial 0.003791
- cpxERKP_MKP_PPstar: initial 0.0018979
- Rafstarstar: initial 0.0021849
- cpxMEKPP_PP2A: initial 0.00030847
- cpxRafstarstar_PP2A: initial 2.2131e-05
- cpxERKPP_Rafstar: initial 2.2131e-05
- cpxRafstar_PP2A: initial 0.00058373
- ERK_PP: initial 0.0090591
- cpxERKP_MEKPP: initial 6.2945e-05
- cpxERK_MEK_PP: initial 0.094895
- MEK_PP: initial 0.030392
- cpxERK_MKP_PP: initial 0.066479
- MKP: initial 0.48458
- PLA2star_Ca: initial 3.1036e-05
- PLA2_Ca: initial 0.00012445
- cpxERKPP_MKP: initial 0.0054982
- PLA2star: initial 1.489e-05
- cpxERKPP_PLA2star: initial 2.5313e-07
- Ca: initial 0.034739
- PLA2: initial 0.00035823
- MKP_PP: initial 0.027491
- ERK_P: initial 0.010356
- ERK: initial 0.15768
- cpxMEKP_Rafstar: initial 0.017627
- cpxMEKP_PP2A: initial 0.00049691
- PP2A: initial 0.15859
- MEK_P: initial 0.048958
- cpxMEK_Rafstar: initial 0.028395
- MEK: initial 0.078866
- Rafstar: initial 0.057628
- cpxRasGTP_Raf: initial 0.023412
- Raf: initial 0.030124
- RasGTP: initial 0.02024
- RasGAP: initial 0.00041421
- RasGDP: initial 0.076348
- PIP2: initial 2.6578; fixed
- Pi: initial 618.69
- RGS4: initial 0.019994
- cpxRGS4_Gq_a_GTP: initial 6.4168e-06
- cpxA_2AR_Gq: initial 0
- cpx2AR_Gqtrimer: initial 0.37759
- ht2AR: initial 1.0192
- ht2AR_internal: initial 0.010192
- A_2AR_i_deg: initial 0
- cpxA_2AR_internal: initial 0
- cpxA_2AR: initial 0
- Gq_trimer: initial 0.61869
- Gq_a_GTP: initial 0.00064172
- Gq_betagamma: initial 0.0037173
- Gq_a_GDP: initial 0.0027739
- PLCb: initial 0.090022
- PLCb_Gq_a_GTP: initial 0.00014492
- PLCb_Ca: initial 0.0093825
- PLCb_Ca_Gq_a_GTP: initial 0.00015038
- IP3: initial 0.21952
- DAG: initial 0.055555
- PKC: initial 0.062951
- PKC_Ca: initial 0.0026242
- PKC_DAG: initial 0.58385
- PKC_DAG_AA: initial 0.031811
- APC: initial 23.496
- AA: initial 6.0539
- PKC_Ca_AA: initial 0.00019064
- PKC_AA: initial 0.00045732
- PIP2_PLA2_Ca: initial 0.0027563
- RasGEF: initial 0.072743
- RasGEF_star: initial 0.027257
- RasGAP_star: initial 0.0015858
- PIP2_PLA2: initial 0.39671
- PKC_Ca_DAG: initial 1.3507e-07
- PKC_Ca_DAGactive: initial 1.3507e-06
- PKC_DAG_AAactive: symbol PKC_DAG_AAactive_1; initial 0.31811
- PA: initial 83332
- PI: initial 94.922
- PIP: initial 1.8983
- PI3K: initial 0.16
- Gi_br_PI3K: initial 0
- PI3Kstar: initial 0
- PIP2_PI3Kstar: initial 0
- PIP3: initial 0
- Src: initial 0.2
- cpxSrc_PIP3: initial 0
- Src_star: initial 0
- Csk: initial 0.3
- cpxCsk_Srcstar: initial 0
- PTEN: initial 0.164
- cpxPTEN_PIP3: initial 0
- cpxA_HT1AR_internal: initial 0
- A_HT1R_i_deg: initial 0
- HT1AR_internal: initial 0
- HT1AR: initial 1.6929
- cpxA_HT1AR: initial 0
- Gitrimer: initial 1
- cpxHT1AR_Gitrimer: initial 0
- cpxA_R1A_Gi: initial 0
- Gi_betagamma: initial 0
- Gi_a_GTP: initial 0
- Gi_a_GDP: initial 0
- cpxRGS4_Gi_a_GTP_1: initial 0
- RGS4_1: initial 0.02
- Shc: initial 0.45
- serotonin: initial 0
- Grb2: initial 0.255
- Sos: initial 0.12
- Shc_star: initial 0
- Shcstar_Grb2: initial 0
- Grb2_sos: initial 0
- Shcstar_Grb2_Sos: initial 0
- cpxRasGDP_Shcstar_Grb2_Sos: initial 0
- Grb2_sos_P: initial 0
- Ketanserin: initial 0
- cpxKetanserin_2AR: initial 0
- cpxKetanserin_2ARGq: initial 0
- productX: initial 0

Reactions
1. v57_w3: cpxERKP_MKP_PP <=> ERK_P + MKP_PP
   rate = cell * (k67 * cpxERKP_MKP_PP - k67r * ERK_P * MKP_PP)
   with k67 = 1 1/sec, k67r = 10 1/(M*sec)
   releaseERKP_MKPPP
2. v56_w1: MKP_PP + ERK_PP <=> cpxERK_PP_MKP_PP
   rate = cell * (k65 * MKP_PP * ERK_PP - k65r * cpxERK_PP_MKP_PP)
   with k65 = 45 1/(M*sec), k65r = 1 1/sec
   v56_w1, h1, ERKPP_bindsMKPPP
3. w2: cpxERK_PP_MKP_PP => cpxERKP_MKP_PP
   rate = cell * k66 * cpxERK_PP_MKP_PP
   with k66 = 0.092 1/sec
   releaseERKP_MKP_PP
4. releaseRafstarstar: cpxRafstarstar_PP2A => PP2A + Rafstar
   rate = cell * k54 * cpxRafstarstar_PP2A
   with k54 = 6 1/sec
   releasePP2A_Rafstar
5. PP2Abinds_Rafstarstar: Rafstarstar + PP2A <=> cpxRafstarstar_PP2A
   rate = cell * (k53 * Rafstarstar * PP2A - k53r * cpxRafstarstar_PP2A)
   with k53 = 1.9161 1/(M*sec), k53r = 24 1/sec
   Rafstarstar_bindsPP2A
6. releasePLA2star: cpxERKPP_PLA2star => PLA2star + ERK_PP
   rate = cell * k72 * cpxERKPP_PLA2star
   with k72 = 10 1/sec
   releasePLA2star_ERKPP
7. ERKPPbinds_PLA2: PLA2 + ERK_PP <=> cpxERKPP_PLA2star
   rate = cell * (k71 * PLA2 * ERK_PP - k71r * cpxERKPP_PLA2star)
   with k71 = 3.9 1/(M*sec), k71r = 40 1/sec
   PLA2binds_ERKPP
8. basal_Gq_a_GTP_split_rx: Gq_a_GTP => Pi + Gq_a_GDP
   rate = cell * k8_2a * Gq_a_GTP
   with k8_2a = 0.01 1/sec
   basalGi_a_GTPsplit
9. v47_89: cpxMEKP_Rafstar => Rafstar + MEK_PP
   rate = cell * k50 * cpxMEKP_Rafstar
   with k50 = 0.105 1/sec
   releaseRafstar_MEKPP
10. v46_88: Rafstar + MEK_P <=> cpxMEKP_Rafstar
   rate = cell * (k49 * Rafstar * MEK_P - k49r * cpxMEKP_Rafstar)
   with k49 = 3.28 1/(M*sec), k49r = 0.42 1/sec
   Rafstarbinds_MEKP
11. v49_91: cpxMEKPP_PP2A => PP2A + MEK_P
   rate = cell * k58 * cpxMEKPP_PP2A
   with k58 = 6 1/sec
   releasePP2A_MEKP
12. v48_90: MEK_PP + PP2A <=> cpxMEKPP_PP2A
   rate = cell * (k57 * MEK_PP * PP2A - k57r * cpxMEKPP_PP2A)
   with k57 = 1.92 1/(M*sec), k57r = 24 1/sec
   MEKPPbinds_PP2A
13. MKP_PPdegrade: MKP_PP => MKP
   rate = cell * k82 * MKP_PP
   with k82 = 1 1/sec
   degMKP_PP
14. releaseERKPP_MKPPP: cpxERKPP_MKP => MKP_PP + ERK_PP
   rate = cell * k64 * cpxERKPP_MKP
   with k64 = 5 1/sec
15. ERK_PPbinds_MKP: MKP + ERK_PP <=> cpxERKPP_MKP
   rate = cell * (k63 * MKP * ERK_PP - k63r * cpxERKPP_MKP)
   with k63 = 31.5625 1/(M*sec), k63r = 20.2 1/sec
   MKPbinds_ERKPP
16. v59_w6: cpxERK_MKP_PP <=> ERK + MKP_PP
   rate = cell * (k70 * cpxERK_MKP_PP - k70r * ERK * MKP_PP)
   with k70 = 0.086 1/sec, k70r = 1.1 1/(M*sec)
   releaseERK_MKPPP
17. w5: cpxERKP_MKP_PPstar => cpxERK_MKP_PP
   rate = cell * k69 * cpxERKP_MKP_PPstar
   with k69 = 0.5 1/sec
   formERK_MKPPP
18. v58_w4: ERK_P + MKP_PP <=> cpxERKP_MKP_PPstar
   rate = cell * (k68 * ERK_P * MKP_PP - k68r * cpxERKP_MKP_PPstar)
   with k68 = 10 1/(M*sec), k68r = 1 1/sec
   ERKP_bindsMKP_PP
19. releaseRafstarPP2A: cpxERKPP_Rafstar => ERK_PP + Rafstarstar
   rate = cell * k76 * cpxERKPP_Rafstar
   with k76 = 6 1/sec
   releaseERKPP_Rafstar
20. releaseRaf: cpxRafstar_PP2A => Raf + PP2A
   rate = cell * k52 * cpxRafstar_PP2A
   with k52 = 6 1/sec
   releaseRaf_PP2A
21. Rafstarbinds_PP2A: PP2A + Rafstar <=> cpxRafstar_PP2A
   rate = cell * (k51 * PP2A * Rafstar - k51r * cpxRafstar_PP2A)
   with k51 = 1.9161 1/(M*sec), k51r = 24 1/sec
   PP2Abinds_Rafstar
22. Rafstar_bindsERKPP: ERK_PP + Rafstar <=> cpxERKPP_Rafstar
   rate = cell * (k75 * ERK_PP * Rafstar - k75r * cpxERKPP_Rafstar)
   with k75 = 1.95 1/(M*sec), k75r = 40 1/sec
23. v55_u4: cpxERKP_MEKPP => MEK_PP + ERK_PP
   rate = cell * k62 * cpxERKP_MEKPP
   with k62 = 15 1/sec
   releaseMEKPP_ERKPP
24. u1: ERK + MEK_PP <=> cpxERK_MEK_PP
   rate = cell * (k59 * ERK * MEK_PP - k59r * cpxERK_MEK_PP)
   with k59 = 20 1/(M*sec), k59r = 1 1/sec
   u1
25. u2: cpxERK_MEK_PP => ERK_P + MEK_PP
   rate = cell * k60 * cpxERK_MEK_PP
   with k60 = 0.01 1/sec
   releaseERKP_MEKPP
26. PLA2starbinds_Ca: Ca + PLA2star <=> PLA2star_Ca
   rate = cell * (k83 * Ca * PLA2star - k83r * PLA2star_Ca)
   with k83 = 6 1/(M*sec), k83r = 0.1 1/sec
27. v54_u3: ERK_P + MEK_PP <=> cpxERKP_MEKPP
   rate = cell * (k61 * ERK_P * MEK_PP - k61r * cpxERKP_MEKPP)
   with k61 = 3.2 1/(M*sec), k61r = 1 1/sec
   ERKPbinds_MEKPP
28. PLA2_binds_Ca: PLA2 + Ca <=> PLA2_Ca
   rate = cell * (k74 * PLA2 * Ca - k74r * PLA2_Ca)
   with k74 = 1 1/(M*sec), k74r = 0.1 1/sec
   PLA2binds_Ca
29. releaseRafstardRasGTP: cpxRasGTP_Raf => Rafstar + RasGTP
   rate = cell * k46 * cpxRasGTP_Raf
   with k46 = 0.125 1/sec
   releaseRafstar_RasGTP
30. v51_93: cpxMEKP_PP2A => MEK + PP2A
   rate = cell * k56 * cpxMEKP_PP2A
   with k56 = 6 1/sec
   releaseMEK_PP2A
31. v50_92: PP2A + MEK_P <=> cpxMEKP_PP2A
   rate = cell * (k55 * PP2A * MEK_P - k55r * cpxMEKP_PP2A)
   with k55 = 1.92 1/(M*sec), k55r = 24 1/sec
   PP2Abinds_MEKP
32. v45_87: cpxMEK_Rafstar => MEK_P + Rafstar
   rate = cell * k48 * cpxMEK_Rafstar
   with k48 = 0.105 1/sec
   releaseMEKP_Rafstar
33. v44_86: MEK + Rafstar <=> cpxMEK_Rafstar
   rate = cell * (k47 * MEK * Rafstar - k47r * cpxMEK_Rafstar)
   with k47 = 3.28 1/(M*sec), k47r = 0.42 1/sec
   MEKbinds_Rafstar
34. RasGTPactbyGAP: RasGTP => RasGDP
   modifier: RasGAP (raises the rate)
   rate = cell * k41 * RasGAP * RasGTP / (Km41 + RasGTP)
   with k41 = 10 1/sec, Km41 = 1.01 M
   releaseRasGDPRasGAP
35. RasGTPbinds_Raf: Raf + RasGTP <=> cpxRasGTP_Raf
   rate = cell * (k45 * Raf * RasGTP - k45r * cpxRasGTP_Raf)
   with k45 = 24 1/(M*sec), k45r = 0.5 1/sec
   Rafbinds_RasGTP
36. intrinsicRas: RasGDP <=> RasGTP
   rate = cell * (k44 * RasGDP - k44r * RasGTP)
   with k44 = 0.00016 1/sec, k44r = 0.00012 1/sec
37. dissociation_RGS_Gqa_GTPcpx: cpxRGS4_Gq_a_GTP => RGS4 + Pi + Gq_a_GDP
   rate = cell * k10_2a * cpxRGS4_Gq_a_GTP
   with k10_2a = 8.33 1/sec
   RGS4deact_GiaGTP
38. RGSfor2A_binds_Gqa_GTP: RGS4 + Gq_a_GTP <=> cpxRGS4_Gq_a_GTP
   rate = cell * (k9_2a * RGS4 * Gq_a_GTP - k9r_2a * cpxRGS4_Gq_a_GTP)
   with k9_2a = 20.83 1/(M*sec), k9r_2a = 33.32 1/sec
   Gi_a_GTPbindsRGS
39. Gqitrimer_GDP_to_Gbr_Gq_a_GTP: Gq_trimer => Gq_a_GTP + Gq_betagamma
   rate = cell * k7_2a * Gq_trimer
   with k7_2a = 0.0001 1/sec
40. Gqtrimerization: Gq_a_GDP + Gq_betagamma => Gq_trimer
   rate = cell * k6_2a * Gq_a_GDP * Gq_betagamma
   with k6_2a = 6 1/(M*sec)
41. HRbindsGqtrimer_GDP: cpxA_2AR + Gq_trimer <=> cpxA_2AR_Gq
   rate = cell * (k4_2a * cpxA_2AR * Gq_trimer - k4r_2a * cpxA_2AR_Gq)
   with k4_2a = 1 1/(M*sec), k4r_2a = 0.004667 1/sec
   cpxAR1Abinds_Gi
42. Gqtrimer_GDP_with_5HT2AR: ht2AR + Gq_trimer <=> cpx2AR_Gqtrimer
   rate = cell * (k3_2a * ht2AR * Gq_trimer - k3r_2a * cpx2AR_Gqtrimer)
   with k3_2a = 1 1/(M*sec), k3r_2a = 1.67 1/sec
   HT1ARbinds_Gitrimer
43. TCBbinds_2AR: TCB + ht2AR <=> cpxA_2AR
   rate = cell * (k1_2a * TCB * ht2AR - k1r_2a * cpxA_2AR)
   with k1_2a = 1 1/(M*sec), k1r_2a = 2.5 1/sec
   HTbinds_HT1AR
44. TCB_binds2ARGq: TCB + cpx2AR_Gqtrimer <=> cpxA_2AR_Gq
   rate = cell * (k2_2a * TCB * cpx2AR_Gqtrimer - k2r_2a * cpxA_2AR_Gq)
   with k2_2a = 1 1/(M*sec), k2r_2a = 0.007 1/sec
   Abinds_RGi
45. dep_PLA2_star: PLA2star => PLA2
   rate = cell * k73 * PLA2star
   with k73 = 0.17 1/sec
   dep_PLA2star
46. insertion: (nothing) => ht2AR
   rate = cell * (Vr_2a - kt_2a * ht2AR)
   with kt_2a = 0 1/sec, Vr_2a = 0 Mps
47. ligand_deg: TCB => (nothing)
   rate = cell * kh_2a * TCB
   with kh_2a = 2.43e-05 1/sec
48. receptor2a_inter: ht2AR_internal <=> ht2AR
   rate = cell * (v6_2a * ht2AR_internal - v6r_2a * ht2AR)
   with v6_2a = 0.005 1/sec, v6r_2a = 5e-05 1/sec
49. L2sR_internal_deg: cpxA_2AR_internal => A_2AR_i_deg
   rate = cell * v62_2a * cpxA_2AR_internal
   with v62_2a = 0.000667 1/sec
50. L2aRinternal: cpxA_2AR => cpxA_2AR_internal
   rate = cell * ke_2a * cpxA_2AR
   with ke_2a = 0.00235 1/sec
51. cpxARGq_split: cpxA_2AR_Gq => Gq_a_GTP + cpxA_2AR + Gq_betagamma
   rate = cell * k5_2a * cpxA_2AR_Gq
   with k5_2a = 0.04 1/sec
52. PLCb_binds_Gq_a_GTP: Gq_a_GTP + PLCb <=> PLCb_Gq_a_GTP
   rate = cell * (k11_2a * Gq_a_GTP * PLCb - k11r_2a * PLCb_Gq_a_GTP)
   with k11_2a = 2.52 1/(M*sec), k11r_2a = 1 1/sec
53. PLCb_binds_Ca: Ca + PLCb <=> PLCb_Ca
   rate = cell * (k12_2a * Ca * PLCb - k12r_2a * PLCb_Ca)
   with k12_2a = 3 1/(M*sec), k12r_2a = 1 1/sec
54. PLCb_Gq_a_GTPbinds_Ca: PLCb_Gq_a_GTP + Ca <=> PLCb_Ca_Gq_a_GTP
   rate = cell * (k14_2a * PLCb_Gq_a_GTP * Ca - k14r_2a * PLCb_Ca_Gq_a_GTP)
   with k14_2a = 30 1/(M*sec), k14r_2a = 1 1/sec
55. PLCb_Ca_binds_Gq_a_GTP: PLCb_Ca + Gq_a_GTP <=> PLCb_Ca_Gq_a_GTP
   rate = cell * (k13_2a * PLCb_Ca * Gq_a_GTP - k13r_2a * PLCb_Ca_Gq_a_GTP)
   with k13_2a = 25.2 1/(M*sec), k13r_2a = 1 1/sec
56. PKC_binds_Ca: PKC + Ca <=> PKC_Ca
   rate = cell * (k21_2a * PKC * Ca - k21r_2a * PKC_Ca)
   with k21_2a = 0.6 1/(M*sec), k21r_2a = 0.5 1/sec
57. DAGbindsPKC_Ca: DAG + PKC_Ca <=> PKC_Ca_DAG
   rate = cell * (k23_2a * DAG * PKC_Ca - k23r_2a * PKC_Ca_DAG)
   with k23_2a = 0.008 1/(M*sec), k23r_2a = 8.6348 1/sec
58. AAfrom_PLA2star_Ca: APC => AA
   modifier: PLA2star_Ca (raises the rate)
   rate = cell * k57_2a * PLA2star_Ca * APC / (Km57_2a + APC)
   with k57_2a = 120 1/sec, Km57_2a = 20 M
59. AA_binds_PKC_Ca: AA + PKC_Ca <=> PKC_Ca_AA
   rate = cell * (k58_2a * AA * PKC_Ca - k58r_2a * PKC_Ca_AA)
   with k58_2a = 0.0012 1/(M*sec), k58r_2a = 0.1 1/sec
60. AA_binds_PKC: AA + PKC <=> PKC_AA
   rate = cell * (k61_2a * AA * PKC - k61r_2a * PKC_AA)
   with k61_2a = 0.00012 1/(M*sec), k61r_2a = 0.1 1/sec
61. PIP2_binds_PLA2_Ca: PIP2 + PLA2_Ca <=> PIP2_PLA2_Ca
   rate = cell * (k65_2a * PIP2 * PLA2_Ca - k65r_2a * PIP2_PLA2_Ca)
   with k65_2a = 0.1 1/(M*sec), k65r_2a = 0.012 1/sec
62. AAfrom_PIP2_PLA2_Ca: APC => AA
   modifier: PIP2_PLA2_Ca (raises the rate)
   rate = cell * k83_2a * PIP2_PLA2_Ca * APC / (Km83_2a + APC)
   with Km83_2a = 20 M, k83_2a = 36 1/sec
63. AAfrom_PLA2_Ca: APC => AA
   modifier: PLA2star_Ca (raises the rate)
   rate = cell * k64_2a * PLA2star_Ca * APC / (Km64_2a + APC)
   with k64_2a = 5.4 1/sec, Km64_2a = 20 M
64. IP3deg: IP3 => (nothing)
   rate = cell * k19_2a * (IP3 - IP3basal)
   with k19_2a = 0.14 1/sec, IP3basal = 0.16 M
65. DAGdeg: DAG => PA
   rate = cell * k20_2a * DAG
   with k20_2a = 0.15 1/sec
   to regenerate the PIP2, DAG is phosphorylated by DAG kinase (dgk) to produce phosphatidic acid (PA). CDP-DAG synthase (CDS*) adds on CMP to phosphatidic acid.This product DGP-DAG, is the activator donor of the phosphatidyl group to inositol. The PI is phosphorylated by PI kinase and PIP kinase to yield PIP2.
66. degRasGAPstar: RasGAP_star => RasGAP
   rate = cell * k33_2a * RasGAP_star
   with k33_2a = 0.1 1/sec
67. PKC_Ca_DAGactive_actRasGAP: RasGAP => RasGAP_star
   modifier: PKC_Ca_DAGactive (raises the rate)
   rate = cell * k38_2a * PKC_Ca_DAGactive * RasGAP / (Km38_2a + RasGAP)
   with k38_2a = 4 1/sec, Km38_2a = 3.33 M
68. GEF_deact: RasGEF_star => RasGEF
   rate = cell * k36_2a * RasGEF_star
   with k36_2a = 1 1/sec
69. PKC_AA_actRasGAP: RasGAP => RasGAP_star
   modifier: PKC_AA (raises the rate)
   rate = cell * k40_2a * PKC_AA * RasGAP / (Km40_2a + RasGAP)
   with Km40_2a = 3.33 M, k40_2a = 4 1/sec
70. PKC_Ca_AAactRasGAP: RasGAP => RasGAP_star
   modifier: PKC_Ca_AA (raises the rate)
   rate = cell * k39_2a * PKC_Ca_AA * RasGAP / (Km39_2a + RasGAP)
   with Km39_2a = 3.33 M, k39_2a = 4 1/sec
71. PKC_DAG_AAactive_actRasGAP: RasGAP => RasGAP_star
   modifier: PKC_DAG_AAactive (raises the rate)
   rate = cell * k32_2a * PKC_DAG_AAactive_1 * RasGAP / (Km32_2a + RasGAP)
   with k32_2a = 4 1/sec, Km32_2a = 3.33 M
72. PKC_Ca_DAGactive_actRasGEF: RasGEF => RasGEF_star
   modifier: PKC_Ca_DAGactive (raises the rate)
   rate = cell * k41_2a * PKC_Ca_DAGactive * RasGEF / (Km41_2a + RasGEF)
   with k41_2a = 4 1/sec, Km41_2a = 3.33 M
73. PKC_AAactRasGEF: RasGEF => RasGEF_star
   modifier: PKC_AA (raises the rate)
   rate = cell * k43_2a * PKC_AA * RasGEF / (Km43_2a + RasGEF)
   with Km43_2a = 3.33 M, k43_2a = 4 1/sec
74. PKC_Ca_AAactRasGEF: RasGEF => RasGEF_star
   modifier: PKC_Ca_AA (raises the rate)
   rate = cell * k42_2a * PKC_Ca_AA * RasGEF / (Km42_2a + RasGEF)
   with Km42_2a = 3.33 M, k42_2a = 4 1/sec
75. PKC_DAG_AAregu_RasGEF: RasGEF => RasGEF_star
   modifier: PKC_DAG_AAactive (raises the rate)
   rate = cell * k35_2a * PKC_DAG_AAactive_1 * RasGEF / (Km35_2a + RasGEF)
   with k35_2a = 4 1/sec, Km35_2a = 3.33 M
76. PIP2_binds_PLA2: PLA2 + PIP2 <=> PIP2_PLA2
   rate = cell * (k80_2a * PLA2 * PIP2 - k80r_2a * PIP2_PLA2)
   with k80_2a = 0.5 1/(M*sec), k80r_2a = 0.0012 1/sec
77. AAfrom_PIP2PLA2: APC => AA
   modifier: PIP2_PLA2 (raises the rate)
   rate = cell * k84_2a * PIP2_PLA2 * APC / (Km84_2a + APC)
   with k84_2a = 11.04 1/sec, Km84_2a = 20 M
78. IP3DAG_byPIP2_PLCCa: PIP2 => IP3 + DAG
   modifier: PLCb_Ca (raises the rate)
   rate = cell * k16_2a * PLCb_Ca * PIP2 / (Km16_2a + PIP2)
   with Km16_2a = 40.13 M, k16_2a = 10 1/sec
79. IP3DAG_byPIP2_PLCCaGq: PIP2 => IP3 + DAG
   modifier: PLCb_Ca_Gq_a_GTP (raises the rate)
   rate = cell * k17_2a * PLCb_Ca_Gq_a_GTP * PIP2 / (Km17_2a + PIP2)
   with Km17_2a = 5 M, k17_2a = 48 1/sec
80. DAGbindsPKC: PKC + DAG <=> PKC_DAG
   rate = cell * (k22_2a * PKC * DAG - k22r_2a * PKC_DAG)
   with k22_2a = 0.1 1/(M*sec), k22r_2a = 0.000599 1/sec
81. releasePKc_Ca_DAGactive: PKC_Ca_DAG <=> PKC_Ca_DAGactive
   rate = cell * (k24_2a * PKC_Ca_DAG - k24r_2a * PKC_Ca_DAGactive)
   with k24_2a = 1 1/sec, k24r_2a = 0.1 1/sec
82. AAbinds_PKC_DAG: AA + PKC_DAG <=> PKC_DAG_AA
   rate = cell * (k59_2a * AA * PKC_DAG - k59r_2a * PKC_DAG_AA)
   with k59_2a = 0.018 1/(M*sec), k59r_2a = 2 1/sec
83. PKC_DAG_AAactive: PKC_DAG_AA <=> PKC_DAG_AAactive
   rate = cell * (k60_2a * PKC_DAG_AA - k60r_2a * PKC_DAG_AAactive_1)
   with k60_2a = 2 1/sec, k60r_2a = 0.2 1/sec
84. inact_PLCb_Ca_Gq_a_GTP: PLCb_Ca_Gq_a_GTP => PLCb_Ca + Gq_a_GDP + Pi
   rate = cell * k15_2a * PLCb_Ca_Gq_a_GTP
   with k15_2a = 0.0133 1/sec
85. degradeAA: AA => APC
   rate = cell * k79_2a * AA
   with k79_2a = 0.4 1/sec
86. PIgene: PA => PI
   rate = cell * k_PA * PA
   with k_PA = 1 1/sec
87. PKC_Ca_DAGactive_actRaf: Raf => Rafstar
   modifier: PKC_Ca_DAGactive (raises the rate)
   rate = cell * k29_2a * PKC_Ca_DAGactive * Raf / (Km29_2a + Raf)
   with k29_2a = 4 1/sec, Km29_2a = 66.67 M
88. PKC_Ca_AAactRaf: Raf => Rafstar
   modifier: PKC_Ca_AA (raises the rate)
   rate = cell * k30_2a * PKC_Ca_AA * Raf / (Km30_2a + Raf)
   with Km30_2a = 66.67 M, k30_2a = 4 1/sec
89. PKC_AAact_Raf: Raf => Rafstar
   modifier: PKC_AA (raises the rate)
   rate = k31_2a * cell * PKC_AA * Raf / (Km31_2a + Raf)
   with Km31_2a = 66.67 M, k31_2a = 4 1/sec
90. RafactbyPKC_DAG_AAactive: Raf => Rafstar
   modifier: PKC_DAG_AAactive (raises the rate)
   rate = cell * k25_2a * PKC_DAG_AAactive_1 * Raf / (Km25_2a + Raf)
   with Km25_2a = 66.67 M, k25_2a = 4 1/sec
91. bindingofPI3K_Gibr: PI3K + Gi_betagamma <=> Gi_br_PI3K
   rate = cell * (k22 * Gi_betagamma * PI3K - k22r * Gi_br_PI3K)
   with k22 = 35 1/(M*sec), k22r = 1 1/sec
   Gi_brbinds_PI3K
92. release_activePI3K: Gi_br_PI3K => PI3Kstar + Gi_betagamma
   rate = cell * k23 * Gi_br_PI3K
   with k23 = 0.25 1/sec
   releasePI3Kstar_betagamma
93. PIP2bindfsPI3Kstar: PI3Kstar + PIP2 <=> PIP2_PI3Kstar
   rate = cell * (k24 * PIP2 * PI3Kstar - k24r * PIP2_PI3Kstar)
   with k24 = 0.7813 1/(M*sec), k24r = 2.5 1/sec
   PIP2binds_PI3Kstar
94. releasePI3Kstar: PIP2_PI3Kstar => PIP3 + PI3Kstar
   rate = cell * k25 * PIP2_PI3Kstar
   with k25 = 0.625 1/sec
   releasePIP3
95. Srcbinds_PIP3: Src + PIP3 <=> cpxSrc_PIP3
   rate = cell * (k26 * Src * PIP3 - k26r * cpxSrc_PIP3)
   with k26 = 1.6143 1/(M*sec), k26r = 4.52 1/sec
96. releaseSrcstar: cpxSrc_PIP3 => Src_star + PIP3
   rate = cell * k27 * cpxSrc_PIP3
   with k27 = 1.13 1/sec
   releaseSrcstar_PIP3
97. Srcstar_bindsCsk: Src_star + Csk <=> cpxCsk_Srcstar
   rate = cell * (k30 * Src_star * Csk - k30r * cpxCsk_Srcstar)
   with k30 = 2.33 1/(M*sec), k30r = 56 1/sec
98. releaseSrc: cpxCsk_Srcstar => Src + Csk
   rate = cell * k31 * cpxCsk_Srcstar
   with k31 = 14 1/sec
   deactSrc
99. PIP3bindsPTEN: PTEN + PIP3 <=> cpxPTEN_PIP3
   rate = cell * (k28 * PTEN * PIP3 - k28r * cpxPTEN_PIP3)
   with k28 = 3.2 1/(M*sec), k28r = 51.2 1/sec
   PTENbindsPIP3
100. releasePTEN: cpxPTEN_PIP3 => PTEN + PIP2
   rate = cell * k29 * cpxPTEN_PIP3
   with k29 = 12.8 1/sec
   releasePIP2PTEN
101. deactPI3K_star: PI3Kstar => PI3K
   rate = cell * k79 * PI3Kstar
   with k79 = 0.1 1/sec
   degPI3Kstar
102. LRinternal_1a: cpxA_HT1AR => cpxA_HT1AR_internal
   rate = cell * ke * cpxA_HT1AR
   with ke = 0.00235 1/sec
103. LR_internal_deg: cpxA_HT1AR_internal => A_HT1R_i_deg
   rate = cell * v62 * cpxA_HT1AR_internal
   with v62 = 0.000667 1/sec
104. receptor_interl: HT1AR_internal <=> HT1AR
   rate = cell * (v6 * HT1AR_internal - v6r * HT1AR)
   with v6 = 0.005 1/sec, v6r = 5e-05 1/sec
105. ligand1a_deg: serotonin => (nothing)
   rate = cell * kh * serotonin
   with kh = 2.43e-05 1/sec
106. insertion_1a: (nothing) => HT1AR
   rate = cell * (Vr - kt * HT1AR)
   with Vr = 0 Mps, kt = 0 1/sec
107. HT_binds1ARGi: serotonin + cpxHT1AR_Gitrimer <=> cpxA_R1A_Gi
   rate = cell * (k2 * serotonin * cpxHT1AR_Gitrimer - k2r * cpxA_R1A_Gi)
   with k2 = 100 1/(M*sec), k2r = 0.1 1/sec
   Abinds_RGi
108. HTbinds_1AR: HT1AR + serotonin <=> cpxA_HT1AR
   rate = cell * (k1 * HT1AR * serotonin - k1r * cpxA_HT1AR)
   with k1 = 0.45 1/(M*sec), k1r = 0.1 1/sec
   HTbinds_HT1AR
109. Gitrimer_GDP_with_5HT1AR: HT1AR + Gitrimer <=> cpxHT1AR_Gitrimer
   rate = cell * (k3 * HT1AR * Gitrimer - k3r * cpxHT1AR_Gitrimer)
   with k3 = 0.0599 1/(M*sec), k3r = 0.1 1/sec
   HT1ARbinds_Gitrimer
110. HRbindsGitrimer_GDP: cpxA_HT1AR + Gitrimer <=> cpxA_R1A_Gi
   rate = cell * (k4 * cpxA_HT1AR * Gitrimer - k4r * cpxA_R1A_Gi)
   with k4 = 13.33 1/(M*sec), k4r = 0.1 1/sec
   cpxAR1Abinds_Gi
111. Gitrimerization: Gi_betagamma + Gi_a_GDP => Gitrimer
   rate = cell * k6 * Gi_betagamma * Gi_a_GDP
   with k6 = 6 1/(M*sec)
112. Gitrimer_GDP_to_Gbr,Gi_a_GTP: Gitrimer => Gi_a_GTP + Gi_betagamma
   rate = cell * k7 * Gitrimer
   with k7 = 0.0001 1/sec
113. H1ARGi_split: cpxA_R1A_Gi => cpxA_HT1AR + Gi_a_GTP + Gi_betagamma + Pi
   rate = cell * k5 * cpxA_R1A_Gi
   with k5 = 0.025 1/sec
   cpxARGi_split
114. RGSfor1A_binds_Gia_GTP: Gi_a_GTP + RGS4_1 <=> cpxRGS4_Gi_a_GTP_1
   rate = cell * (k9 * Gi_a_GTP * RGS4_1 - k9r * cpxRGS4_Gi_a_GTP_1)
   with k9 = 20.83 1/(M*sec), k9r = 33.32 1/sec
   Gi_a_GTPbindsRGS
115. dissociation_RGS_Gia_GTPcpx: cpxRGS4_Gi_a_GTP_1 => Gi_a_GDP + RGS4_1 + Pi
   rate = cell * k10 * cpxRGS4_Gi_a_GTP_1
   with k10 = 8.33 1/sec
   RGS4deact_GiaGTP
116. basal_Gi_a_GTP_split_rx: Gi_a_GTP => Gi_a_GDP + Pi
   rate = cell * k8 * Gi_a_GTP
   with k8 = 0.0667 1/sec
   basalGi_a_GTPsplit
117. v38_Grb2_binds_Shcstar: Shc_star + Grb2 <=> Shcstar_Grb2
   rate = cell * (k36 * Shc_star * Grb2 - k36r * Shcstar_Grb2)
   with k36 = 3 1/(M*sec), k36r = 0.1 1/sec
   Shcstarbinds_Grb2
118. v17_64_SosbindsGrb2: Grb2 + Sos <=> Grb2_sos
   rate = cell * (k35 * Grb2 * Sos - k35r * Grb2_sos)
   with k35 = 10 1/(M*sec), k35r = 0.0214 1/sec
   Grb2binds_Sos
119. v41_83_Grb2_Sosbinds_Shc: Shc_star + Grb2_sos <=> Shcstar_Grb2_Sos
   rate = cell * (k34 * Shc_star * Grb2_sos - k34r * Shcstar_Grb2_Sos)
   with k34 = 9 1/(M*sec), k34r = 0.0429 1/sec
   Shcstarbinds_Grb2sos
120. v40_Sosbinds_ShcstarGrb2: Shcstar_Grb2 + Sos <=> Shcstar_Grb2_Sos
   rate = cell * (k37 * Shcstar_Grb2 * Sos - k37r * Shcstar_Grb2_Sos)
   with k37 = 30 1/(M*sec), k37r = 0.064 1/sec
   ShcstarGrb2_binds_Sos
121. v33_splitShc_star_Grb2_Sos: Shcstar_Grb2_Sos <=> Shc_star + Grb2_sos
   rate = cell * (k39 * Shcstar_Grb2_Sos - k39r * Shc_star * Grb2_sos)
   with k39 = 2 1/sec, k39r = 21 1/(M*sec)
   releaseShcstar_Grb2sos
122. dep_Sos_P: Grb2_sos_P => Grb2_sos
   rate = cell * k78 * Grb2_sos_P
   with k78 = 1 1/sec
   dep_Grb2SosP
123. v35_splitGrb2_Sos: Grb2_sos <=> Grb2 + Sos
   rate = cell * (k38 * Grb2_sos - k38r * Grb2 * Sos)
   with k38 = 0.0015 1/sec, k38r = 0.1 1/(M*sec)
   releaseGrb2_Sos
124. Sos_PbyERK_PP: Shcstar_Grb2_Sos => Grb2_sos_P + Shc_star
   modifier: ERK_PP (raises the rate)
   rate = cell * kdd * Shcstar_Grb2_Sos * ERK_PP / (kmdd + Shcstar_Grb2_Sos)
   with kmdd = 2.564 M, kdd = 1 1/sec
   Grb2sosP_byERKPP
125. ShcactbySrcstar: Shc => Shc_star
   modifier: Src_star (raises the rate)
   rate = cell * kcat_bysrc * Src_star * Shc / (km_bysrc + Shc)
   with kcat_bysrc = 1.6 1/sec, km_bysrc = 8 M
126. v36_depShc_star: Shc_star => Shc + Pi
   rate = cell * Vm_33 * Shc_star / (Km_33 + Shc_star)
   with Km_33 = 0.34 M, Vm_33 = 0.17 Mps
   degShcstar
127. RasGDPbinds_ShcstarGrb2Sos: Shcstar_Grb2_Sos + RasGDP <=> cpxRasGDP_Shcstar_Grb2_Sos
   rate = cell * (k42 * Shcstar_Grb2_Sos * RasGDP - k42r * cpxRasGDP_Shcstar_Grb2_Sos)
   with k42 = 0.2 1/(M*sec), k42r = 0.08 1/sec
   RasGDPbinds_Shrcstar_Grb2_Sos
128. releaseRasGTPfromShc: cpxRasGDP_Shcstar_Grb2_Sos => Shcstar_Grb2_Sos + RasGTP
   rate = cell * k43 * cpxRasGDP_Shcstar_Grb2_Sos
   with k43 = 0.02 1/sec
   RasGTP_byShcstarGrb2Sos
129. RasGDPbyRasGEFstar: RasGDP => RasGTP
   modifier: RasGEF_star (raises the rate)
   rate = cell * k37_2a * RasGEF_star * RasGDP / (km37_2a + RasGDP)
   with k37_2a = 0.02 1/sec, km37_2a = 0.50505 M
130. Ketanserinbinds_2AR: Ketanserin + ht2AR <=> cpxKetanserin_2AR
   rate = cell * (k1_ant * Ketanserin * ht2AR - k1r_ant * cpxKetanserin_2AR)
   with k1_ant = 1 1/(M*sec), k1r_ant = 2.5 1/sec
131. Ket_2ARGq_split: Ketanserin + cpx2AR_Gqtrimer <=> cpxKetanserin_2ARGq
   rate = cell * (k2_ant * Ketanserin * cpx2AR_Gqtrimer - k2r_ant * cpxKetanserin_2ARGq)
   with k2_ant = 1 1/(M*sec), k2r_ant = 2.5 1/sec
132. cpxKetR_bindsGq: cpxKetanserin_2AR + Gq_trimer <=> cpxKetanserin_2ARGq
   rate = cell * (kant_KRbindsG * cpxKetanserin_2AR * Gq_trimer - krant_KRbindsG * cpxKetanserin_2ARGq)
   with kant_KRbindsG = 1 1/(M*sec), krant_KRbindsG = 1.67 1/sec
133. Ketanserin2ARGq_split: cpxKetanserin_2ARGq => cpxKetanserin_2AR + productX
   rate = cell * k_ant_split * cpxKetanserin_2ARGq
   with k_ant_split = 0.0001 1/sec